MNXR193248: reaction in the MetaNetX namespace

Reaction: a (2R,3S)-leucocyanidin (MNXM1132389) + Acceptor (MNXM8975) = (2R,3R)-dihydroquercetin (MNXM1370060) + a reduced two electron carrier (MNXM36)
Not balanced or not checked.
Compounds:
- a (2R,3S)-leucocyanidin (MNXM1132389; metacycM:CPD-23494), C15H14O7, charge 0, SMILES OC1=CC2=C(C(O)=C1)C(O)[C@H](O)[C@@H](C1=CC(O)=C(O)C=C1)O2
- Acceptor (MNXM8975; keggC:C00028)
- (2R,3R)-dihydroquercetin (MNXM1370060; chebi:17948), C15H12O7, charge 0, SMILES O=C1C2=C(O)C=C(O)C=C2O[C@H](C2=CC=C(O)C(O)=C2)[C@H]1O
- a reduced two electron carrier (MNXM36; metacycM:Donor-H2), H4*, charge 0, SMILES [H][*]([H])([H])[H]

The same reaction in each source database:
- MetaCyc RXN-21599: a (2R,3S)-leucocyanidin + an oxidized electron carrier => (+)-taxifolin + a reduced two electron carrier + H+
